MetaCyc pathway class: Cellulose Degradation

ModelSEED biochemistry holds 11 reactions in this class.

Broader classes: Polysaccharide Degradation; Polymeric Compound Degradation; Carbohydrate Degradation; Degradation/Utilization/Assimilation

Pathways whose reactions all fall in this class (3):
- cellulose and hemicellulose degradation (cellulolosome) (3 reactions)
- cellulose degradation I (cellulosome) (2 reactions)
- cellulose degradation II (fungi) (6 reactions)